Pathway: (R)-pantothenate biosynthesis
Organism: Clostridium novyi (strain NT)

Class: Cofactor biosynthesis

Sub-pathway: (R)-pantoate from 3-methyl-2-oxobutanoate
Step 1 of 2: 3-methyl-2-oxobutanoate hydroxymethyltransferase, gene panB (NT01CX_1071), UniProt A0PXQ3, EC 2.1.2.11
  (6R)-5,10-methylene-5,6,7,8-tetrahydrofolate + 3-methyl-2-oxobutanoate + H2O = 2-dehydropantoate + (6S)-5,6,7,8-tetrahydrofolate [RHEA:11824]
  Cofactors: Mg(2+)
  Location: Cytoplasm
  Evidence for the pathway: by sequence model

Sub-pathway: beta-alanine from L-aspartate
Step 1 of 1: Aspartate 1-decarboxylase, gene panD (NT01CX_1073), UniProt A0PXQ5, EC 4.1.1.11
  L-aspartate + H(+) = beta-alanine + CO2 [RHEA:19497]
  Cofactors: pyruvate
  Location: Cytoplasm
  Function: Catalyzes the pyruvoyl-dependent decarboxylation of aspartate to produce beta-alanine.
  Evidence for the pathway: by sequence model

Sub-pathway: (R)-pantothenate from (R)-pantoate and beta-alanine
Step 1 of 1: Pantothenate synthetase, gene panC (NT01CX_1072), UniProt A0PXQ4, EC 6.3.2.1
  (R)-pantoate + beta-alanine + ATP = (R)-pantothenate + AMP + diphosphate + H(+) [RHEA:10912]
  Location: Cytoplasm
  Function: Catalyzes the condensation of pantoate with beta-alanine in an ATP-dependent reaction via a pantoyl-adenylate intermediate.
  Evidence for the pathway: by sequence model
